taurine biosynthesis II
Source: HumanCyc, through Pathway Commons. Organism: Homo sapiens.
Genes (3): ADO, FMO1, PPCS
Small molecules (7): (R)-4'-phosphonatopantothenate(3-); L-cysteine zwitterion; N-[(R)-4-phosphonatopantothenoyl]-L-cysteinate(3-); adenosine 5'-monophosphate(2-); cysteaminium; hypotaurine zwitterion; taurine zwitterion
These relations were computed from reaction records, so a cited paper may support only one of the underlying steps.

Network:
ADO catalyses a step that precedes the step catalysed by FMO1 [PMID 17581819, 32156684].
Each of (R)-4'-phosphonatopantothenate(3-), L-cysteine zwitterion is consumed under control of PPCS [PMID 11923312, 12906824].
hypotaurine zwitterion is consumed under control of FMO1 [PMID 32156684].
cysteaminium is consumed under control of ADO [PMID 17581819].
(R)-4'-phosphonatopantothenate(3-) is used to produce adenosine 5'-monophosphate(2-) [PMID 11923312, 12906824]; N-[(R)-4-phosphonatopantothenoyl]-L-cysteinate(3-) [PMID 11923312, 12906824, 15893380].
L-cysteine zwitterion is used to produce adenosine 5'-monophosphate(2-) [PMID 11347887, 11923312, 12906824, 15779907]; N-[(R)-4-phosphonatopantothenoyl]-L-cysteinate(3-) [PMID 11923312, 12906824].
hypotaurine zwitterion is used to produce taurine zwitterion [PMID 32156684].
cysteaminium is used to produce hypotaurine zwitterion [PMID 17581819].
N-[(R)-4-phosphonatopantothenoyl]-L-cysteinate(3-) is used to produce (R)-4'-phosphonatopantothenate(3-), cysteaminium.
ADO controls production of hypotaurine zwitterion [PMID 17581819].
FMO1 controls production of taurine zwitterion [PMID 32156684].
PPCS controls production of N-[(R)-4-phosphonatopantothenoyl]-L-cysteinate(3-), adenosine 5'-monophosphate(2-) [PMID 11923312, 12906824].
(R)-4'-phosphonatopantothenate(3-) reacts with L-cysteine zwitterion [PMID 11923312, 12906824].